One subsystem of iCN718, a genome-scale metabolic model of Acinetobacter baumannii AYE: 2 reactions and 4 genes.

- D glutamine → D-Glutamate + Ammonium in the cytosol. GMNA, encoded by ABAYE_RS14125 or ABAYE_RS11115.
- D-Glutamate ⇌ L-Glutamate in the cytosol. Glutamate racemase (EC 5.1.1.3), encoded by ABAYE_RS00965 or ABAYE_RS16885. Rhea 12813, 12814; KEGG R00260; MetaNetX MNXR100288.

Genes: ABAYE_RS00965, ABAYE_RS16885, ABAYE_RS14125, ABAYE_RS11115

Subsystem: D-Glutamine and D-glutamate metabolism